Curated chemical-gene interactions, Comparative Toxicogenomics Database
Organism: Oncorhynchus mykiss

The compound results in increased phosphorylation of protein:
- MAPK1, MAPK14, MAPK3, MAPK8, STAT5 (PMID 17027146)
- ATM, CHEK2, H2AX (PMID 20435356)

The compound results in increased expression of mRNA:
- CYP11A1, STAR (PMID 24269906)
- MTNA, MTNB (PMID 17027146)
- MTB (PMID 21371606)

The compound results in decreased expression of protein:
- MC2R, NR3C1 (PMID 24269906)

The compound results in increased expression of protein:
- MTNA, MTNB (PMID 17027146)

The compound results in increased activity of protein:
- CASP3 (PMID 20435356)

The compound affects the expression of mRNA:
- MC2R (PMID 24269906)

The compound results in decreased expression of mRNA:
- STAR (PMID 21396343)

Interactions in context:
- 8-Bromo Cyclic Adenosine Monophosphate inhibits the reaction [the compound inhibits the reaction [POMC results in increased expression of CYP11A1 mRNA]] (PMID 21396343)
- the compound inhibits the reaction [POMC results in increased expression of CYP11A1 mRNA] (PMID 21396343)
- 1,2-bis(2-aminophenoxy)ethane-N,N,N',N'-tetraacetic acid inhibits the reaction [GH1 protein promotes the reaction [the compound results in increased expression of MTNA mRNA]] (PMID 17027146)
- 1,2-bis(2-aminophenoxy)ethane-N,N,N',N'-tetraacetic acid inhibits the reaction [GH1 protein promotes the reaction [the compound results in increased expression of MTNB mRNA]] (PMID 17027146)
- Genistein inhibits the reaction [GH1 protein promotes the reaction [the compound results in increased expression of MTNA mRNA]] (PMID 17027146)
- Genistein inhibits the reaction [GH1 protein promotes the reaction [the compound results in increased expression of MTNB mRNA]] (PMID 17027146)
- GH1 protein promotes the reaction [the compound results in increased expression of MTNA mRNA] (PMID 17027146)
- GH1 protein promotes the reaction [the compound results in increased expression of MTNB mRNA] (PMID 17027146)
- GH1 protein promotes the reaction [the compound results in increased phosphorylation of MAPK1 protein] (PMID 17027146)
- GH1 protein promotes the reaction [the compound results in increased phosphorylation of MAPK3 protein] (PMID 17027146)
- GH1 protein promotes the reaction [the compound results in increased phosphorylation of STAT5 protein] (PMID 17027146)
- Thapsigargin inhibits the reaction [GH1 protein promotes the reaction [the compound results in increased expression of MTNA mRNA]] (PMID 17027146)
- Thapsigargin inhibits the reaction [GH1 protein promotes the reaction [the compound results in increased expression of MTNB mRNA]] (PMID 17027146)
- [the compound co-treated with Iron, Dietary] results in increased expression of HSP70A mRNA (PMID 21371606)
- 8-Bromo Cyclic Adenosine Monophosphate inhibits the reaction [the compound inhibits the reaction [POMC results in increased expression of MC2R mRNA]] (PMID 21396343)
- the compound inhibits the reaction [POMC results in increased expression of MC2R mRNA] (PMID 21396343)
- [the compound co-treated with Iron, Dietary] results in increased expression of MT1X mRNA (PMID 21371606)
- Iron, Dietary affects the reaction [[the compound co-treated with Iron, Dietary] results in increased expression of MT1X mRNA] (PMID 21371606)
- [the compound co-treated with Iron, Dietary] results in increased expression of MTB mRNA (PMID 21371606)
- Iron, Dietary affects the reaction [[the compound co-treated with Iron, Dietary] results in increased expression of MTB mRNA] (PMID 21371606)
- 1,2-bis(2-aminophenoxy)ethane-N,N,N',N'-tetraacetic acid inhibits the reaction [the compound results in increased expression of MTNA mRNA] (PMID 17027146)
- Genistein inhibits the reaction [the compound results in increased expression of MTNA mRNA] (PMID 17027146)
- Genistein inhibits the reaction [the compound results in increased expression of MTNB mRNA] (PMID 17027146)
- 8-Bromo Cyclic Adenosine Monophosphate inhibits the reaction [the compound inhibits the reaction [POMC protein results in increased abundance of Hydrocortisone]] (PMID 21396343)
- 8-Bromo Cyclic Adenosine Monophosphate inhibits the reaction [the compound inhibits the reaction [POMC results in increased expression of STAR mRNA]] (PMID 21396343)
- the compound inhibits the reaction [POMC protein results in increased abundance of Hydrocortisone] (PMID 21396343)
- the compound inhibits the reaction [POMC results in increased expression of STAR mRNA] (PMID 21396343)

Effects on cell and tissue processes:
- benzyloxycarbonyl-valyl-alanyl-aspartic acid analog inhibits the reaction [the compound results in increased cell death], in Gills, Cell Line (PMID 20435356)
- the compound results in increased cell death, in Gills, Cell Line (PMID 20435356)
- the compound results in increased cell death, in Liver, Cell Line, Tumor (PMID 20435356)
- necrostatin-1 inhibits the reaction [the compound results in increased cell death], in Gills, Cell Line (PMID 20435356)
- necrostatin-1 inhibits the reaction [the compound results in increased cell death], in Liver, Cell Line, Tumor (PMID 20435356)
- 17-(dimethylaminoethylamino)-17-demethoxygeldanamycin inhibits the reaction [the compound results in decreased cell population proliferation], in Liver, Cell Line, Tumor (PMID 20435356)
- the compound results in decreased cell population proliferation, in Gills, Cell Line (PMID 20435356)
- the compound results in decreased cell population proliferation, in Liver, Cell Line, Tumor (PMID 20435356)
- the compound results in increased cellular response to DNA damage stimulus, in Gills, Cell Line (PMID 20435356)
- the compound results in increased cellular response to DNA damage stimulus, in Liver, Cell Line, Tumor (PMID 20435356)
- the compound results in increased hexokinase activity, in Gills (PMID 24269906)
- benzyloxycarbonyl-valyl-alanyl-aspartic acid analog inhibits the reaction [the compound results in decreased plasma membrane organization], in Gills, Cell Line (PMID 20435356)
- the compound results in decreased plasma membrane organization, in Gills, Cell Line (PMID 20435356)
- necrostatin-1 inhibits the reaction [the compound results in decreased plasma membrane organization], in Gills, Cell Line (PMID 20435356)
- the compound results in increased pyruvate kinase activity, in Gills (PMID 24269906)
- the compound affects regulation of mitochondrial membrane potential, in Gills, Cell Line (PMID 20435356)

Compound: Cadmium Chloride (MeSH D019256)
